A KEGG ortholog group

The ortholog described above: Proteus phage homing endonuclease
KEGG ortholog K27719
